Membrane Lipid Metabolism in Escherichia coli UTI89
Subsystem of iUTI89_1310, a genome-scale metabolic model of Escherichia coli UTI89. It holds 52 reactions and 15 genes.

reaction | equation | compartment | EC | gene rule | PMID
ACOAD1f: Acyl-CoA dehydrogenase (butanoyl-CoA) | Butanoyl-CoA + FAD <=> Crotonoyl-CoA + FADH2 | cytosol | 1.3.99.3, 1.3.8.1, 1.3.99.-, 1.3.3.6, 1.3.8.7 | fadE [UTI89_C0261] | -
ECOAH1: 3-hydroxyacyl-CoA dehydratase (3-hydroxybutanoyl-CoA) | (S)-3-Hydroxybutanoyl-CoA <=> Crotonoyl-CoA + H2O | cytosol | 4.2.1.150, 4.2.1.17, 4.2.1.55 | fadB [UTI89_C4431] or UTI89_C2625 | -
ACOAD2f: Acyl-CoA dehydrogenase (hexanoyl-CoA) | FAD + Hexanoyl-CoA (n-C6:0CoA) <=> FADH2 + Trans-Hex-2-enoyl-CoA | cytosol | 1.3.99.3 | fadE [UTI89_C0261] | -
ECOAH2: 3-hydroxyacyl-CoA dehydratase (3-hydroxyhexanoyl-CoA) | (S)-3-Hydroxyhexanoyl-CoA <=> H2O + Trans-Hex-2-enoyl-CoA | cytosol | 4.2.1.17, 4.2.1.74 | fadB [UTI89_C4431] or UTI89_C2625 | -
ACOAD3f: Acyl-CoA dehydrogenase (octanoyl-CoA) | FAD + Octanoyl-CoA (n-C8:0CoA) <=> FADH2 + Trans-Oct-2-enoyl-CoA | cytosol | 1.3.99.3, 1.3.99.-, 1.3.3.6, 1.3.8.8, 1.3.8.7 | fadE [UTI89_C0261] | -
ECOAH3: 3-hydroxyacyl-CoA dehydratase (3-hydroxyoctanoyl-CoA) | (S)-3-Hydroxyoctanoyl-CoA <=> H2O + Trans-Oct-2-enoyl-CoA | cytosol | 4.2.1.17, 4.2.1.74 | fadB [UTI89_C4431] or UTI89_C2625 | -
ACOAD4f: Acyl-CoA dehydrogenase (decanoyl-CoA) | Decanoyl-CoA (n-C10:0CoA) + FAD <=> Trans-Dec-2-enoyl-CoA + FADH2 | cytosol | 1.3.99.3 | fadE [UTI89_C0261] | -
ECOAH4: 3-hydroxyacyl-CoA dehydratase (3-hydroxydecanoyl-CoA) | (S)-3-Hydroxydecanoyl-CoA <=> Trans-Dec-2-enoyl-CoA + H2O | cytosol | 4.2.1.17, 4.2.1.74 | fadB [UTI89_C4431] or UTI89_C2625 | -
ACOAD5f: Acyl-CoA dehydrogenase (dodecanoyl-CoA) | Dodecanoyl-CoA (n-C12:0CoA) + FAD <=> Trans-Dodec-2-enoyl-CoA + FADH2 | cytosol | 1.3.99.3, 1.3.99.-, 1.3.3.6, 1.3.8.8, 1.3.8.7 | fadE [UTI89_C0261] | -
ECOAH5: 3-hydroxyacyl-CoA dehydratase (3-hydroxydodecanoyl-CoA) | (S)-3-Hydroxydodecanoyl-CoA <=> Trans-Dodec-2-enoyl-CoA + H2O | cytosol | 4.2.1.17, 4.2.1.74 | fadB [UTI89_C4431] or UTI89_C2625 | -
ACOAD6f: Acyl-CoA dehydrogenase (tetradecanoyl-CoA) | FAD + Tetradecanoyl-CoA (n-C14:0CoA) <=> FADH2 + Trans-Tetradec-2-enoyl-CoA | cytosol | 1.3.99.3, 1.3.8.9, 1.3.99.-, 1.3.3.6, 1.3.8.8, 1.3.8.7 | fadE [UTI89_C0261] | -
ECOAH6: 3-hydroxyacyl-CoA dehydratase (3-hydroxytetradecanoyl-CoA) | (S)-3-Hydroxytetradecanoyl-CoA <=> H2O + Trans-Tetradec-2-enoyl-CoA | cytosol | 4.2.1.17, 4.2.1.74 | fadB [UTI89_C4431] or UTI89_C2625 | -
CTECOAI6_copy1: 3-cis-2-trans-enoyl-CoA isomerase | Tetradecenoyl-CoA (n-C14:1CoA) <=> Trans-Tetradec-2-enoyl-CoA | cytosol | 5.3.3.8 | fadB [UTI89_C4431] | -
ACOAD8f: Acyl-CoA dehydrogenase (octadecanoyl-CoA) | FAD + Stearoyl-CoA (n-C18:0CoA) <=> FADH2 + Trans-Octadec-2-enoyl-CoA | cytosol | - | fadE [UTI89_C0261] | -
ECOAH8: 3-hydroxyacyl-CoA dehydratase (3-hydroxyoctadecanoyl-CoA) | (S)-3-Hydroxyoctadecanoyl-CoA <=> H2O + Trans-Octadec-2-enoyl-CoA | cytosol | 4.2.1.134, 4.2.1.17 | fadB [UTI89_C4431] or UTI89_C2625 | -
CTECOAI8_copy1: 3-cis-2-trans-enoyl-CoA isomerase | Octadecenoyl-CoA (n-C18:1CoA) <=> Trans-Octadec-2-enoyl-CoA | cytosol | 5.3.3.8 | fadB [UTI89_C4431] | -
CTECOAI7_copy1: 3-cis-2-trans-enoyl-CoA isomerase | Hexadecenoyl-CoA (n-C16:1CoA) <=> Trans-Hexadec-2-enoyl-CoA | cytosol | 5.3.3.8 | fadB [UTI89_C4431] | -
ACOAD7f: Acyl-CoA dehydrogenase (hexadecanoyl-CoA) | FAD + Palmitoyl-CoA (n-C16:0CoA) <=> FADH2 + Trans-Hexadec-2-enoyl-CoA | cytosol | 1.3.99.3, 1.3.8.9, 1.3.99.-, 1.3.3.6, 1.3.8.8, 1.3.8.7 | fadE [UTI89_C0261] | -
ECOAH7: 3-hydroxyacyl-CoA dehydratase (3-hydroxyhexadecanoyl-CoA) | (S)-3-Hydroxyhexadecanoyl-CoA <=> H2O + Trans-Hexadec-2-enoyl-CoA | cytosol | 4.2.1.17, 4.2.1.74 | fadB [UTI89_C4431] or UTI89_C2625 | -
CTECOAI7_copy2: 3-cis-2-trans-enoyl-CoA isomerase | Hexadecenoyl-CoA (n-C16:1CoA) => Trans-Hexadec-2-enoyl-CoA | cytosol | 5.3.3.8 | fadB [UTI89_C4431] | -
CTECOAI8_copy2: 3-cis-2-trans-enoyl-CoA isomerase | Octadecenoyl-CoA (n-C18:1CoA) => Trans-Octadec-2-enoyl-CoA | cytosol | 5.3.3.8 | fadB [UTI89_C4431] | -
CTECOAI6_copy2: 3-cis-2-trans-enoyl-CoA isomerase | Tetradecenoyl-CoA (n-C14:1CoA) => Trans-Tetradec-2-enoyl-CoA | cytosol | 5.3.3.8 | fadB [UTI89_C4431] | -
ACACT1r: Acetyl-CoA C-acetyltransferase | 2 Acetyl-CoA <=> Acetoacetyl-CoA + CoA | cytosol | 2.3.1.9 | atoB [UTI89_C2506] or UTI89_C2626 or fadA [UTI89_C4430] | -
HACD1: 3-hydroxyacyl-CoA dehydrogenase (acetoacetyl-CoA) | Acetoacetyl-CoA + H+ + NADH <=> (S)-3-Hydroxybutanoyl-CoA + NAD+ | cytosol | 1.1.1.35 | fadB [UTI89_C4431] or UTI89_C2625 | -
HACD1i: 3-hydroxyacyl-CoA dehydrogenase (acetoacetyl-CoA) | (S)-3-Hydroxybutanoyl-CoA + NAD+ => Acetoacetyl-CoA + H+ + NADH | cytosol | 1.1.1.35 | fadB [UTI89_C4431] or UTI89_C2625 | -
ACACT2r: Acetyl-CoA C-acyltransferase (butanoyl-CoA) (r) | Acetyl-CoA + Butanoyl-CoA <=> 3-Oxohexanoyl-CoA + CoA | cytosol | 2.3.1.9, 2.3.1.16 | UTI89_C2626 or fadA [UTI89_C4430] | -
HACD2: 3-hydroxyacyl-CoA dehydrogenase (3-oxohexanoyl-CoA) | 3-Oxohexanoyl-CoA + H+ + NADH <=> (S)-3-Hydroxyhexanoyl-CoA + NAD+ | cytosol | 1.1.1.35, 1.1.1.211 | fadB [UTI89_C4431] or UTI89_C2625 | -
HACD2i: 3-hydroxyacyl-CoA dehydrogenase (3-oxohexanoyl-CoA) | (S)-3-Hydroxyhexanoyl-CoA + NAD+ => 3-Oxohexanoyl-CoA + H+ + NADH | cytosol | 1.1.1.35, 1.1.1.211 | fadB [UTI89_C4431] or UTI89_C2625 | -
ACACT3r: Acetyl-CoA C-acyltransferase (hexanoyl-CoA) (r) | Acetyl-CoA + Hexanoyl-CoA (n-C6:0CoA) <=> 3-Oxooctanoyl-CoA + CoA | cytosol | 2.3.1.9 | UTI89_C2626 or fadA [UTI89_C4430] | -
HACD3: 3-hydroxyacyl-CoA dehydrogenase (3-oxooctanoyl-CoA) | 3-Oxooctanoyl-CoA + H+ + NADH <=> (S)-3-Hydroxyoctanoyl-CoA + NAD+ | cytosol | 1.1.1.35, 1.1.1.211 | fadB [UTI89_C4431] or UTI89_C2625 | -
HACD3i: 3-hydroxyacyl-CoA dehydrogenase (3-oxooctanoyl-CoA) | (S)-3-Hydroxyoctanoyl-CoA + NAD+ => 3-Oxooctanoyl-CoA + H+ + NADH | cytosol | 1.1.1.35, 1.1.1.211 | UTI89_C2625 or fadB [UTI89_C4431] | -
ACACT4r: Acetyl-CoA C-acyltransferase (octanoyl-CoA) (r) | Acetyl-CoA + Octanoyl-CoA (n-C8:0CoA) <=> 3-Oxodecanoyl-CoA + CoA | cytosol | 2.3.1.9, 2.3.1.16 | UTI89_C2626 or fadA [UTI89_C4430] | -
HACD4: 3-hydroxyacyl-CoA dehydrogenase (3-oxodecanoyl-CoA) | 3-Oxodecanoyl-CoA + H+ + NADH <=> (S)-3-Hydroxydecanoyl-CoA + NAD+ | cytosol | 1.1.1.35, 1.1.1.211 | fadB [UTI89_C4431] or UTI89_C2625 | -
HACD4i: 3-hydroxyacyl-CoA dehydrogenase (3-oxodecanoyl-CoA) | (S)-3-Hydroxydecanoyl-CoA + NAD+ => 3-Oxodecanoyl-CoA + H+ + NADH | cytosol | 1.1.1.35, 1.1.1.211 | fadB [UTI89_C4431] or UTI89_C2625 | -
ACACT5r: Acetyl-CoA C-acyltransferase (decanoyl-CoA) (r) | Acetyl-CoA + Decanoyl-CoA (n-C10:0CoA) <=> 3-Oxododecanoyl-CoA + CoA | cytosol | 2.3.1.9 | UTI89_C2626 or fadA [UTI89_C4430] | -
HACD5: 3-hydroxyacyl-CoA dehydrogenase (3-oxododecanoyl-CoA) | 3-Oxododecanoyl-CoA + H+ + NADH <=> (S)-3-Hydroxydodecanoyl-CoA + NAD+ | cytosol | 1.1.1.35, 1.1.1.211 | fadB [UTI89_C4431] or UTI89_C2625 | -
HACD5i: 3-hydroxyacyl-CoA dehydrogenase (3-oxododecanoyl-CoA) | (S)-3-Hydroxydodecanoyl-CoA + NAD+ => 3-Oxododecanoyl-CoA + H+ + NADH | cytosol | 1.1.1.35, 1.1.1.211 | fadB [UTI89_C4431] or UTI89_C2625 | -
ACACT6r: Acetyl-CoA C-acyltransferase (dodecanoyl-CoA) (r) | Acetyl-CoA + Dodecanoyl-CoA (n-C12:0CoA) <=> 3-Oxotetradecanoyl-CoA + CoA | cytosol | 2.3.1.9, 2.3.1.16 | UTI89_C2626 or fadA [UTI89_C4430] | -
HACD6: 3-hydroxyacyl-CoA dehydrogenase (3-oxotetradecanoyl-CoA) | 3-Oxotetradecanoyl-CoA + H+ + NADH <=> (S)-3-Hydroxytetradecanoyl-CoA + NAD+ | cytosol | 1.1.1.35, 1.1.1.211 | fadB [UTI89_C4431] or UTI89_C2625 | -
HACD6i: 3-hydroxyacyl-CoA dehydrogenase (3-oxotetradecanoyl-CoA) | (S)-3-Hydroxytetradecanoyl-CoA + NAD+ => 3-Oxotetradecanoyl-CoA + H+ + NADH | cytosol | 1.1.1.35, 1.1.1.211 | fadB [UTI89_C4431] or UTI89_C2625 | -
ACACT7r: Acetyl-CoA C-acyltransferase (tetradecanoyl-CoA) (r) | Acetyl-CoA + Tetradecanoyl-CoA (n-C14:0CoA) <=> 3-Oxohexadecanoyl-CoA + CoA | cytosol | 2.3.1.9, 2.3.1.16, 2.3.1.155 | UTI89_C2626 or fadA [UTI89_C4430] | -
HACD7: 3-hydroxyacyl-CoA dehydrogenase (3-oxohexadecanoyl-CoA) | 3-Oxohexadecanoyl-CoA + H+ + NADH <=> (S)-3-Hydroxyhexadecanoyl-CoA + NAD+ | cytosol | 1.1.1.35, 1.1.1.211 | fadB [UTI89_C4431] or UTI89_C2625 | -
HACD7i: 3-hydroxyacyl-CoA dehydrogenase (3-oxohexadecanoyl-CoA) | (S)-3-Hydroxyhexadecanoyl-CoA + NAD+ => 3-Oxohexadecanoyl-CoA + H+ + NADH | cytosol | 1.1.1.35, 1.1.1.211 | fadB [UTI89_C4431] or UTI89_C2625 | -
ACACT8r: Acetyl-CoA acyltransferase (hexadecanoyl-CoA), (r) | 3-Oxooctadecanoyl-CoA + CoA <=> Acetyl-CoA + Palmitoyl-CoA (n-C16:0CoA) | cytosol | - | UTI89_C2626 or fadA [UTI89_C4430] | -
ACCOAC: Acetyl-CoA carboxylase | Acetyl-CoA + ATP + Bicarbonate => ADP + H+ + Malonyl CoA + Phosphate | cytosol | 6.4.1.2 | accA [UTI89_C0200] and accD [UTI89_C2601] and accB [UTI89_C3688] and accC [UTI89_C3689] | -
MCOATA: Malonyl-CoA-ACP transacylase | Acyl carrier protein + Malonyl CoA <=> CoA + Malonyl-[acyl-carrier protein] | cytosol | 2.3.1.85, 2.3.1.86, 2.3.1.0, 2.3.1.39, 2.3.1.- | acpP [UTI89_C1220] and fabD [UTI89_C1217] | -
KAS14: Beta-ketoacyl-ACP synthase | Acetyl-ACP + H+ + Malonyl-[acyl-carrier protein] => Acyl carrier protein + Acetoacetyl-ACP + CO2 | cytosol | 2.3.1.180, 2.3.1.85, 2.3.1.86, 2.3.1.179, 2.3.1.-, 2.3.1.41 | fabB [UTI89_C2608] or fabF [UTI89_C1221] | -
ACOATA: Acetyl-CoA ACP transacylase | Acyl carrier protein + Acetyl-CoA <=> Acetyl-ACP + CoA | cytosol | 2.3.1.180, 2.3.1.85, 2.3.1.86, 2.3.1.179, 2.3.1.-, 2.3.1.38, 2.3.1.41 | acpP [UTI89_C1220] and fabH [UTI89_C1216] | -
KAS15: Beta-ketoacyl-ACP synthase (2) | Acetyl-CoA + H+ + Malonyl-[acyl-carrier protein] => Acetoacetyl-ACP + CO2 + CoA | cytosol | 2.3.1.180 | fabH [UTI89_C1216] | -
MACPD: Malonyl-ACP decarboxylase | H+ + Malonyl-[acyl-carrier protein] => Acetyl-ACP + CO2 | cytosol | 4.1.1.87 | fabB [UTI89_C2608] | -
HACD8: 3-hydroxyacyl-CoA dehydrogenase (3-oxooctadecanoyl-CoA), peroxisomal | 3-Oxooctadecanoyl-CoA + H+ + NADH <=> (S)-3-Hydroxyoctadecanoyl-CoA + NAD+ | cytosol | 1.1.1.35 | fadB [UTI89_C4431] or UTI89_C2625 | -
HACD8i: 3-hydroxyacyl-CoA dehydrogenase (3-oxooctadecanoyl-CoA) | (S)-3-Hydroxyoctadecanoyl-CoA + NAD+ => 3-Oxooctadecanoyl-CoA + H+ + NADH | cytosol | 1.1.1.35 | fadB [UTI89_C4431] or UTI89_C2625 | -